Type: protein
Organism: Homo sapiens

Targets:
[this protein] up-regulates the quantity of IMP (small molecule) by chemical modification. PMID 26321268
[this protein] up-regulates the quantity of ammonium (small molecule) by chemical modification. PMID 26321268
[this protein] down-regulates the quantity of AMP (small molecule) by chemical modification. PMID 26321268
[this protein] down-regulates the quantity of water (small molecule) by chemical modification. PMID 26321268

Regulator: AMPD3
Identifier: Q01432
Protein name: AMP deaminase 3